Curated chemical-gene interactions, Comparative Toxicogenomics Database
Organism: Rattus norvegicus

Interactions in context:
- the compound inhibits the reaction [4-Aminopyridine results in increased phosphorylation of PRKACA protein] (PMID 35643327)
- the compound inhibits the reaction [4-Aminopyridine results in increased phosphorylation of SNAP25 protein] (PMID 35643327)

Effects on cell and tissue processes:
- the compound inhibits the reaction [[4-Aminopyridine affects cellular calcium ion homeostasis] which results in increased abundance of Calcium], in Cerebral Cortex, Presynaptic Terminals, Cytosol (PMID 35643327)
- bafilomycin A1 promotes the reaction [the compound inhibits the reaction [benzyloxyaspartate promotes the reaction [4-Aminopyridine results in increased glutamate secretion]]], in Cerebral Cortex, Synaptosomes (PMID 35643327)
- Colforsin inhibits the reaction [the compound inhibits the reaction [4-Aminopyridine results in increased glutamate secretion]], in Cerebral Cortex, Synaptosomes (PMID 35643327)
- the compound inhibits the reaction [4-Aminopyridine results in increased glutamate secretion], in Cerebral Cortex, Synaptosomes (PMID 35643327)
- the compound inhibits the reaction [benzyloxyaspartate promotes the reaction [4-Aminopyridine results in increased glutamate secretion]], in Cerebral Cortex, Synaptosomes (PMID 35643327)
- the compound inhibits the reaction [Potassium Chloride results in increased glutamate secretion], in Cerebral Cortex, Synaptosomes (PMID 35643327)
- N-(2-(4-bromocinnamylamino)ethyl)-5-isoquinolinesulfonamide inhibits the reaction [the compound inhibits the reaction [4-Aminopyridine results in increased glutamate secretion]], in Cerebral Cortex, Synaptosomes (PMID 35643327)

Compound: lappaconitine (MeSH C022150)
